Folate biosynthesis in Kluyveromyces lactis NRRL Y-1140
Subsystem of OptFlux repository model iOD907, a genome-scale metabolic model of Kluyveromyces lactis NRRL Y-1140. It holds 12 reactions and 7 genes.

1. R01716 C3 (Chorismate+L-Glutamine=>4-Amino-4-deoxychorismate+L-Glutamate), EC 2.6.1.85
   C00251 Chorismate + C00064 L-Glutamine → C00025 L-Glutamate + C11355 4-Amino-4-deoxychorismate  (cytoplasmic)
   Genes: ABZ1_KLULA_KLLA0C08448g

2. R02237 C3 (ATP+Dihydropteroate+L-Glutamate=>ADP+Orthophosphate+Dihydrofolate), EC 6.3.2.12, 6.3.2.17
   C00025 L-Glutamate + C00002 ATP + C00921 Dihydropteroate → C00008 ADP + C00415 Dihydrofolate + C00009 Orthophosphate  (cytoplasmic)
   Genes: FOL3_KLULA_KLLA0B12463g or MET7_KLULA_KLLA0F11297g

3. R00942 C3 (ATP+Tetrahydrofolate+L-Glutamate<=>ADP+Orthophosphate+Tetrahydrofolyl-[Glu](2)), EC 6.3.2.17
   C00025 L-Glutamate + C00002 ATP + C00101 Tetrahydrofolate ⇌ C00008 ADP + C09332 Tetrahydrofolyl-[Glu](2) + C00009 Orthophosphate  (cytoplasmic)
   Genes: FOL3_KLULA_KLLA0B12463g or MET7_KLULA_KLLA0F11297g

4. R04241 C3 (ATP+Tetrahydrofolate+L-Glutamate<=>ADP+Orthophosphate+Tetrahydrofolyl-[Glu](n)(n+1)), EC 6.3.2.17
   C00025 L-Glutamate + C00002 ATP + C00101 Tetrahydrofolate ⇌ C03541 Tetrahydrofolyl-[Glu](n) C19H23N7O6(C5H7NO3)n + C00008 ADP + C00009 Orthophosphate  (cytoplasmic)
   Genes: FOL3_KLULA_KLLA0B12463g or MET7_KLULA_KLLA0F11297g

5. R05553 C3 (4-Amino-4-deoxychorismate=>4-Aminobenzoate+Pyruvate), EC 4.1.3.38
   C11355 4-Amino-4-deoxychorismate → C00568 4-Aminobenzoate + C00022 Pyruvate  (cytoplasmic)
   Genes: ABZ2_KLULA_KLLA0A09603g

6. R03067 C3 (2-Amino-7,8-dihydro-4-hydroxy-6-(diphosphooxymethyl)pteridine+4-Aminobenzoate=>Diphosphate+Dihydropteroate), EC 2.5.1.15
   C00568 4-Aminobenzoate + C04807 2-Amino-7,8-dihydro-4-hydroxy-6-(diphosphooxymethyl)pteridine → C00013 Diphosphate + C00921 Dihydropteroate  (cytoplasmic)
   Genes: FOL1_KLULA_KLLA0C02783g

7. R03066 C3 (2-Amino-4-hydroxy-6-hydroxymethyl-7,8-dihydropteridine+4-Aminobenzoate=>Dihydropteroate+H2O), EC 2.5.1.15
   C00568 4-Aminobenzoate + C01300 2-Amino-4-hydroxy-6-hydroxymethyl-7,8-dihydropteridine → C00001 H2O + C00921 Dihydropteroate  (cytoplasmic)
   Genes: FOL1_KLULA_KLLA0C02783g

8. R04620 C3 (7,8-Dihydroneopterin3'-triphosphate+3H2O=>2-Amino-4-hydroxy-6-(D-erythro-1,2,3-trihydroxypropyl)-7,8-dihydropteridine+3Orthophosphate), EC 3.1.3.1
   3 C00001 H2O + C04895_7,8-Dihydroneopterin 3'-triphosphate_C9H16N5O13P3 → C04874 2-Amino-4-hydroxy-6-(D-erythro-1,2,3-trihydroxypropyl)-7,8-dihydropteridine + 3 C00009 Orthophosphate  (cytoplasmic)
   Genes: PHO8_KLULA_KLLA0E12827g

9. R03504 C3 (2-Amino-4-hydroxy-6-(D-erythro-1,2,3-trihydroxypropyl)-7,8-dihydropteridine=>Glycolaldehyde+2-Amino-4-hydroxy-6-hydroxymethyl-7,8-dihydropteridine), EC 4.1.2.25
   C04874 2-Amino-4-hydroxy-6-(D-erythro-1,2,3-trihydroxypropyl)-7,8-dihydropteridine → C01300 2-Amino-4-hydroxy-6-hydroxymethyl-7,8-dihydropteridine + C00266 Glycolaldehyde  (cytoplasmic)
   Genes: FOL1_KLULA_KLLA0C02783g

10. R03503 C3 (ATP+2-Amino-4-hydroxy-6-hydroxymethyl-7,8-dihydropteridine=>AMP+2-Amino-7,8-dihydro-4-hydroxy-6-(diphosphooxymethyl)pteridine), EC 2.7.6.3
   C00002 ATP + C01300 2-Amino-4-hydroxy-6-hydroxymethyl-7,8-dihydropteridine → C04807 2-Amino-7,8-dihydro-4-hydroxy-6-(diphosphooxymethyl)pteridine + C00020 AMP  (cytoplasmic)
   Genes: FOL1_KLULA_KLLA0C02783g

11. R05046 C3 (Formamidopyrimidinenucleosidetriphosphate+H2O=>2,5-Diaminopyrimidinenucleosidetriphosphate+Formate), EC 3.5.4.16
   C00001 H2O + C05922_Formamidopyrimidine nucleoside triphosphate_C10H18N5O15P3 → C00058 Formate + C05923_2,5-Diaminopyrimidine nucleoside triphosphate_C9H18N5O14P3  (cytoplasmic)
   Genes: FOL2_KLULA_KLLA0A09735g

12. R00428 C3 (GTP+H2O=>Formamidopyrimidinenucleosidetriphosphate), EC 3.5.4.16
   C00001 H2O + C00044 GTP → C05922_Formamidopyrimidine nucleoside triphosphate_C10H18N5O15P3  (cytoplasmic)
   Genes: FOL2_KLULA_KLLA0A09735g

Genes: ABZ2_KLULA_KLLA0A09603g, FOL1_KLULA_KLLA0C02783g, PHO8_KLULA_KLLA0E12827g, FOL3_KLULA_KLLA0B12463g, MET7_KLULA_KLLA0F11297g, FOL2_KLULA_KLLA0A09735g, ABZ1_KLULA_KLLA0C08448g